# pyruvate decarboxylase

Organism: Saccharomyces cerevisiae S288C

## Reactions catalysed
Pyruvic acid + Hydrogen Ion => Carbon dioxide + Acetaldehyde

## Subunits
Pyruvate decarboxylase isozyme 1 (PDC1, UniProt P06169), EC 4.1.1.-; 4.1.1.1. Major of three pyruvate decarboxylases (PDC1, PDC5, PDC6) implicated in the nonoxidative conversion of pyruvate to acetaldehyde and carbon dioxide during alcoholic fermentation. Most of the produced acetaldehyde is subsequently reduced to ethanol, but some is required for cytosolic acetyl-CoA production for biosynthetic pathways. The enzyme is also one of five 2-oxo acid decarboxylases (PDC1, PDC5, PDC6, ARO10, and THI3) able to decarboxylate more complex 2-oxo acids (alpha-ketoacids) than pyruvate, which seem mainly involved in amino acid catabolism. Here the enzyme catalyzes the decarboxylation of amino acids, which, in a first step, have been transaminated to the corresponding 2-oxo acids. In a third step, the resulting aldehydes are reduced to alcohols, collectively referred to as fusel oils or alcohols. Its preferred substrates are the transaminated amino acids valine, isoleucine, phenylalanine, and tryptophan, whereas leucine is no substrate. In a side-reaction the carbanionic intermediate (or active aldehyde) generated by decarboxylation or by activation of an aldehyde can react with an aldehyde via condensation (or carboligation) yielding a 2-hydroxy ketone, collectively called acyloins.
pyruvate decarboxylase 2 (PDC5, UniProt P16467), EC 4.1.1.-; 4.1.1.1. Second most abundant of three pyruvate decarboxylases (PDC1, PDC5, PDC6) implicated in the nonoxidative conversion of pyruvate to acetaldehyde and carbon dioxide during alcoholic fermentation. Most of the produced acetaldehyde is subsequently reduced to ethanol, but some is required for cytosolic acetyl-CoA production for biosynthetic pathways. The enzyme is also one of five 2-oxo acid decarboxylases (PDC1, PDC5, PDC6, ARO10, and THI3) able to decarboxylate more complex 2-oxo acids (alpha-keto-acids) than pyruvate, which seem mainly involved in amino acid catabolism. Here the enzyme catalyzes the decarboxylation of amino acids, which, in a first step, have been transaminated to the corresponding 2-oxo acids. In a third step, the resulting aldehydes are reduced to alcohols, collectively referred to as fusel oils or alcohols. Its preferred substrates are the transaminated amino acids valine, isoleucine, phenylalanine, and tryptophan, whereas leucine is no substrate. In a side-reaction the carbanionic intermediate (or active aldehyde) generated by decarboxylation or by activation of an aldehyde can react with an aldehyde via condensation (or carboligation) yielding a 2-hydroxy ketone, collectively called acyloins.
Pyruvate decarboxylase isozyme 3 (PDC6, UniProt P26263), EC 4.1.1.1. Minor of three pyruvate decarboxylases (PDC1, PDC5, PDC6) implicated in the nonoxidative conversion of pyruvate to acetaldehyde and carbon dioxide during alcoholic fermentation. Most of the produced acetaldehyde is subsequently reduced to ethanol, but some is required for cytosolic acetyl-CoA production for biosynthetic pathways. The enzyme is also one of five 2-oxo acid decarboxylases (PDC1, PDC5, PDC6, ARO10, and THI3) able to decarboxylate more complex 2-oxo acids (alpha-keto-acids) than pyruvate, which seem mainly involved in amino acid catabolism. Here the enzyme catalyzes the decarboxylation of amino acids, which, in a first step, have been transaminated to the corresponding 2-oxo acids. In a third step, the resulting aldehydes are reduced to alcohols, collectively referred to as fusel oils or alcohols. Its preferred substrates are the transaminated amino acids valine, isoleucine, phenylalanine, and tryptophan, whereas leucine is no substrate. In a side-reaction the carbanionic intermediate (or active aldehyde) generated by decarboxylation or by activation of an aldehyde can react with an aldehyde via condensation (or carboligation) yielding a 2-hydroxy ketone, collectively called acyloins. The expression level of this protein in the presence of fermentable carbon sources is so low that it can not compensate for the other two pyruvate decarboxylases to sustain fermentation.